Organism: Homo sapiens

Regulation collected from pathway and interaction resources:
1. Binding partners, no direction known: ADIPOQ [HINT, HuRI, IntAct; PMID 25910212, 32296183]; CSGALNACT2 [HINT, IntAct; PMID 26871637, 33961781, 25416956]; KLC4 [HINT, IntAct; PMID 33961781, 25416956]; OCLN [HINT, IntAct; PMID 33961781, 25416956]; SFTPC [HINT, IntAct; PMID 25910212]; SUN1 [HINT, IntAct; PMID 33393904]; SUN2 [HINT, IntAct; PMID 33058875, 33393904]

Intercellular roles and location: intracellular, transmembrane

Target: SYNE4
Identifier: Q8N205
Protein name: Nesprin-4